Reaction: 2 NADH + H+ + O2 + 2,4,6-Trichlorophenol <-> Cl- + 2 NAD+ + OH- + 2,6-Dichlorohydroquinone (SABIO-RK)

Burkholderia cepacia: With reduced flavin or flavoprotein as one donor, and incorporation of one atom of oxygen (EC 1.14.14), tftD (O87009). Source: Characterization of chlorophenol 4-monooxygenase (TftD) and NADH:FAD oxidoreductase (TftC) of Burkholderia cepacia AC1100 (PMID 19915006).
  - H+ + 2,4,6-Trichlorophenol + NADH + O2 => OH- + NAD+ + Cl- + 2,6-Dichlorohydroquinone; cofactor FADH2